Organism: Homo sapiens
EC: 1.8.3.2
Location: extracellular space; Isoform 2:Secreted
General function: Involved in thiol oxidase activity
Specific function: Catalyzes the oxidation of sulfhydryl groups in peptide and protein thiols to disulfides with the reduction of oxygen to hydrogen peroxide. May contribute to disulfide bond formation in a variety of secreted proteins. In fibroblasts, it may have tumor-suppressing capabilities being involved in growth regulation.
Domains: Thioredoxin (PF00085), Evr1_Alr (PF04777)

Reactions
R'C(R)SH+Oxygen = R'C(R)S-S(R)CR'+Hydrogen peroxide (experimental data)

Associated metabolites
FAD; Oxygen; Water; Hydrogen peroxide

Gene Ontology
Biological process: cell redox homeostasis
Cellular component: extracellular space; integral to Golgi membrane
Function: oxidoreductase activity, acting on a sulfur group of donors, oxygen as acceptor; thiol oxidase activity; oxidoreductase activity, acting on a sulfur group of donors; oxidoreductase activity; catalytic activity
Molecular function: flavin-linked sulfhydryl oxidase activity; protein disulfide isomerase activity
Process: cell redox homeostasis; cellular homeostasis; oxidation reduction; cellular process; metabolic process

References
PMID 15489334, PMID 16710414, PMID 12975309, PMID 16335952, PMID 9878249, PMID 16806532, PMID 10542195, PMID 10708601, PMID 12176051, PMID 17331072

Protein: Sulfhydryl oxidase 1 (gene QSOX1, UniProt O00391, HMDBP08287, locus 1q24); also called Quiescin Q6, hQSOX